# UDPglucose:gibberellin 2-O-beta-D-glucosyltransferase
KEGG reaction R03680

Equation
UDP-glucose + Gibberellin A3 <=> UDP + Gibberellin 2-O-beta-D-glucoside

Compounds
UDP (C00015, C9H14N2O12P2)
UDP-glucose (C00029, C15H24N2O17P2)
Gibberellin A3 (C01699, C19H22O6)
Gibberellin 2-O-beta-D-glucoside (C04070, C25H32O11)

Substrate-product pairs
UDP / UDP-glucose (RC00005)
Gibberellin A3 / Gibberellin 2-O-beta-D-glucoside (RC00049)

Enzymes
gibberellin beta-D-glucosyltransferase (EC 2.4.1.176)

Cross-references
RHEA: 20028
